Caption: Overview of the MAPK/MKP3 signaling network and application of caged cysteine toward caging the catalytic site of the phosphatase. a Schematic of the Ras/Raf/ERK signaling pathway with the dual-specificity phosphatase MKP3 indicated in grey. Upon activation of the pathway by external stimuli, a cascade of phosphorylation events results in dually-phosphorylated ERK, which translocates to the nucleus where it activates additional downstream targets. In the presence of active MKP3, pERK is rapidly dephosphorylated and remains in the cytoplasm. Phosphates are indicated by grey filled circles. b Irradiation of NVC removes the nitrobenzyl caging group (green) and restores a native cysteine residue. c The mechanism of MKP3-catalyzed ERK dephosphorylation. Dashed lines indicate electrostatic and/or hydrogen-bond interactions. d The crystal structure of MKP3 (PDB: 1MKP) is shown with the three critical active site residues labeled in black. On the left, the catalytic cysteine was replaced with NVC, which sterically blocks the active site and prevents catalysis, until exposed to 365 nm light
Paper: Optical control of protein phosphatase function. Taylor M. Courtney, et al. Nat Commun. 2019;10:4384. PMC6763421, F1
Pathway figure: MAPK/MKP3 signaling network and application of caged cysteine toward caging the catalytic site of the phosphatase
